MNXR139893: 5,6,7,8-tetrahydrobiopterin:NADP+ oxidoreductase

Reaction: L-erythro-biopterin + 2 H(+) + 2 NADPH = (6R)-L-erythro-5,6,7,8-tetrahydrobiopterin + 2 NADP(+)
Mass and charge balanced.
EC numbers: 1.5.1.33 (pteridine reductase)

The same reaction in each source database:
- KEGG R01812 (5,6,7,8-tetrahydrobiopterin:NADP+ oxidoreductase): Tetrahydrobiopterin + 2 NADP+ <=> Biopterin + 2 NADPH + 2 H+
- MetaCyc 1.1.1.253-RXN: (6R)-L-erythro-5,6,7,8-tetrahydrobiopterin + 2 NADP+ <= L-erythro-biopterin + 2 NADPH + 2 H+
- Rhea 19509: (6R)-L-erythro-5,6,7,8-tetrahydrobiopterin + 2 NADP(+) = L-erythro-biopterin + 2 NADPH + 2 H(+)
- ModelSEED rxn01323 (5,6,7,8-Tetrahydrobiopterin:NADP+ oxidoreductase; R01812): 2 NADP + Tetrahydrobiopterin = 2 NADPH + 2 H+ + Biopterin
